Lipid IV(A) biosynthesis in Desulfatibacillum aliphaticivorans

Class: Glycolipid biosynthesis

Sub-pathway: lipid IV(A) from (3R)-3-hydroxytetradecanoyl-[acyl-carrier-protein] and UDP-N-acetyl-alpha-D-glucosamine
Step 6 of 6: Tetraacyldisaccharide 4'-kinase, gene lpxK (Dalk_0351), UniProt B8F928, EC 2.7.1.130
  a lipid A disaccharide + ATP = a lipid IVA + ADP + H(+) [RHEA:67840]
  Evidence for the pathway: by sequence model
